Relations of Homo sapiens PPCS in Comparative Toxicogenomics Database, through Pathway Commons

PPCS is affected by T-2 toxin [PMID 31863870]; aristolochic acid A [PMID 33212167]; benzo[a]pyrene [PMID 27901495, 30157460]; benzo[e]pyrene [PMID 30157460]; cadmium atom [PMID 24376830]; cisplatin [PMID 27392435]; cobalt dichloride [PMID 19376846]; copper(II) sulfate [PMID 19549813]; dicrotophos [PMID 28302478]; ivermectin [PMID 32959892]; menadione [PMID 20044591]; methapyrilene [PMID 30157460]; methyl methanesulfonate [PMID 23649840, 26011545]; paracetamol [PMID 29067470]; sodium arsenite [PMID 28589171]; temozolomide [PMID 31758290]; urethane [PMID 28818685]; valproic acid [PMID 23179753, 25979313, 29154799].